# AT2G03980, GDSL esterase/lipase (Arabidopsis thaliana)

Lipid-related gene in the LIPID MAPS Proteome Database (LMP010278). Gene ID 814924. UniProt Q9SIF5.

Synonyms: F3C11.9; F3C11_9
Alternate names: GDSL esterase/lipase
EC Number: 3.1.1.-
Similarity: Belongs to the 'GDSL' lipolytic enzyme family. {ECO:0000305}.
Subcellular Location: Secreted {ECO:0000305}.
BioCyc pathways: triacylglycerol degradation
GO function: hydrolase activity, acting on ester bonds (IEA)
GO process: lipid catabolic process (IEA)
GO component: extracellular region (IEA)
Domains: Lipase, GDSL